GSTO2 (glutathione S-transferase omega 2)
Signalling relations curated in SPIKE. Organism: Homo sapiens.

- Member of: Cytosolic GST [cytosol] (family)